1-deoxy-D-xylulose 5-phosphate biosynthesis in Halalkalibacterium halodurans (strain ATCC BAA-125 / DSM 18197 / FERM 7344 / JCM 9153 / C-125) (Bacillus halodurans)

Class: Metabolic intermediate biosynthesis

Sub-pathway: 1-deoxy-D-xylulose 5-phosphate from D-glyceraldehyde 3-phosphate and pyruvate
Step 1 of 1: 1-deoxy-D-xylulose-5-phosphate synthase, gene dxs (BH2779), UniProt Q9K971, EC 2.2.1.7
  D-glyceraldehyde 3-phosphate + pyruvate + H(+) = 1-deoxy-D-xylulose 5-phosphate + CO2 [RHEA:12605]
  Cofactors: Mg(2+), thiamine diphosphate
  Function: Catalyzes the acyloin condensation reaction between C atoms 2 and 3 of pyruvate and glyceraldehyde 3-phosphate to yield 1-deoxy-D-xylulose-5-phosphate (DXP).
  Evidence for the pathway: by sequence model
